Slc2a1 (MGI:MGI:95755)
GO-CAM causal activity model. Organism: Mus musculus.

Annotated activities:
- Slc2a1 acts causally upstream of or within cellular response to glucose starvation [PMID 11259273]
- Slc2a1 has protein binding; input Gipc1 [PMID 15975910]
- Slc2a1 has protein binding; input Myo6 [PMID 15975910]
- Slc2a1 has protein binding; input Tert; occurs in myoblast [PMID 24970747]
Other statements:
- Slc2a1 (located in apical plasma membrane (part of yolk sac)) [PMID 19841136]
- Slc2a1 (located in basolateral plasma membrane) [PMID 15975910]
- Slc2a1 (located in cytosol) [PMID 18511518]
- Slc2a1 (located in female pronucleus (part of oocyte)) [PMID 11259273]
- Slc2a1 (located in intracellular anatomical structure) [PMID 11172003]
- Slc2a1 (located in membrane (part of oocyte)) [PMID 11259273]
- Slc2a1 (located in membrane raft) [PMID 18511518]
- Slc2a1 (located in plasma membrane (part of oocyte)) [PMID 11259273]
- Slc2a1 (located in plasma membrane) [PMID 10394363]
- Slc2a1 (located in presynapse) [PMID 30335140]
- Slc2a1 (located in vesicle (part of oocyte)) [PMID 11259273]